EC 1.14.14.156: tryptophan N-monooxygenase (BRENDA)
MetaCyc pathways: 4-hydroxyindole-3-carbonyl nitrile biosynthesis; camalexin biosynthesis; glucosinolate biosynthesis from tryptophan; indole-3-acetate biosynthesis II
KEGG pathways: Biosynthesis of secondary metabolites; Glucosinolate biosynthesis; Tryptophan metabolism

Protein in Arabidopsis thaliana: studied in [Glawischnig 2006, Zhao 2002, Sanchez-Vallet 2010, Glawischnig 2004]; CYP79B2 (O81346) [Mikkelsen 2000]; ecotypes Columbia (Col-0) and Landsberg erecta [Mikkelsen 2003]; CYP79B2 (O81346), CYP79B3 (Q501D8) (CYP79B2 (O81346): CYP79B2; Col-0 ecotype; CYP79B3 (Q501D8): CYP79B3; Col-0 ecotype) [Hull 2000]
Substrates and products in Arabidopsis thaliana: L-tryptophan + 2 [reduced NADPH-hemoprotein reductase] + 2 O2 -> (E)-indol-3-ylacetaldoxime + 2 [oxidized NADPH-hemoprotein reductase] + CO2 + 3 H2O [Glawischnig 2006, Zhao 2002, Mikkelsen 2000, Sanchez-Vallet 2010, Mikkelsen 2003, Glawischnig 2004]; L-tryptophan + 2 [reduced NADPH-hemoprotein reductase] + 2 O2 -> (E)-indol-3-ylacetaldoxime + 2 [oxidized NADPH-hemoprotein reductase] + CO2 + 3 H2O (CYP79B2 is specific for L-tryptophan) [Hull 2000]; L-tryptophan + 2 [reduced NADPH-hemoprotein reductase] + 2 O2 -> (E)-indol-3-ylacetaldoxime + 2 [oxidized NADPH-hemoprotein reductase] + CO2 + 3 H2O (CYP79B3 is specific for L-tryptophan) [Hull 2000]
Cofactors in Arabidopsis thaliana: NADPH [Glawischnig 2006, Zhao 2002, Mikkelsen 2000, Sanchez-Vallet 2010, Mikkelsen 2003, Glawischnig 2004, Hull 2000]
Inhibitors (-) in Arabidopsis thaliana: 1-aminobenzotriazole (the activity of CYP79B2 is inhibited 18 and 75% by 0.4 mM and 4 mM 1-aminobenzotriazole) [Mikkelsen 2000]; 2,4-Dichlorophenol (800 mM 2,4-dichlorophenol added to the CYP79B2 reconstitution assay inhibits the activity by 72%) [Mikkelsen 2000]; H2O2 (100 mM H2O2 added to the CYP79B2 reconstitution assay inhibits the activity by 96%) [Mikkelsen 2000]; MnCl2 (1 mM MnCl2 added to the CYP79B2 reconstitution assay inhibits the activity by 34%) [Mikkelsen 2000]; CYP79B2 is not inhibited by Me2SO of a maximum concentration of 4% (v/v); the combination of 100 mM H2O2, 1 mM MnCl2, and 800 mM 2,4-dichlorophenol added to the reconstitution assay inhibits the CYP79B2 activity by 99% [Mikkelsen 2000]; tetcyclasis (the activity of CYP79B2 is inhibited 54 and 76% by 0.02 and 0.2 mM tetcyclasis) [Mikkelsen 2000]
KM in Arabidopsis thaliana: 0.021 mM for L-tryptophan (CYP79B2, pH and temperature not specified in the publication) [Glawischnig 2006]; 0.021 mM for L-tryptophan (in 100 mM Tricine, pH 7.9, at 34°C) [Mikkelsen 2000]
Function in Arabidopsis thaliana: metabolism (CYP79B2/CYP79B3 catalyse the first step of camalexin biosynthesis from L-tryptophan) [Glawischnig 2006]; malfunction (cyp79B2/cyp79B3 double mutant has reduced levels of indole-3-acetic acid, shows growth defects consistent with partial auxin deficiency, and is hypersensitive to 5-methyltryptophan) [Zhao 2002]; physiological function (CYP79B2 and CYP79B3 are critical enzymes in auxin biosynthesis in vivo and play critical roles in indole-3-acetic acid biosynthesis) [Zhao 2002]; metabolism (CYP79B2 is involved in indole glucosinolate biosynthesis. CYP79B2 functions in biosynthesis of indole-3-acetic acid) [Mikkelsen 2000]; malfunction (depletion of tryptophan-derived metabolites in cyp79B2/cyp79B3 mutants renders Arabidopsis fully susceptible to non-adapted Plectosphaerella cucumerina isolates 1187 and 2127, and super-susceptible to the adapted Plectosphaerella cucumerina isolate BMM) [Sanchez-Vallet 2010]; malfunction (the cyp79B2/cyp79B3 double knockout mutant is devoid of camalexin, as it is also devoid of indole glucosinolates) [Glawischnig 2004]; metabolism (CYP79B2 plays an important role in camalexin biosynthesis) [Glawischnig 2004]; physiological function (only CYP79B2 and CYP79B3 contribute significantly to the indole-3-acetaldoxime pool from which camalexin and indole glucosinolates are synthesized) [Glawischnig 2004]; physiological function (CYP79B2, when overexpressed in Arabidopsis, confers resistance to toxic analogs of L-tryptophan like 5-methyltryptophan, 5-methylanthranilate, 5-fluoroindole, and 5-fluorotryptophan. In addition, CYP79B2 is expressed in response to bacterial pathogens. CYP79B2 metabolizes L-tryptophan to indole-3-acetaldoxime that can be used for either indole-3-acetic acid or indole glucosinolate biosynthesis) [Hull 2000]; physiological function (CYP79B3 metabolize L-tryptophan to indole-3-acetaldoxime that can be used for either indole-3-acetic acid or indole glucosinolate biosynthesis) [Hull 2000]
Expression in Arabidopsis thaliana: up-regulated (CYP79B2 is wound-inducible) [Mikkelsen 2000]; down-regulated (the basal expression level of CYP79B3 is suppressed to 0.6fold that of control levels by 1-aminocyclopropane-1-carboxylate treatment) [Mikkelsen 2003]; up-regulated (CYP79B2 expression is induced up to 1.5fold by wounding, 2.8fold by 0.25 mM methyl jasmonate in combination with 2.5 mM 1-aminocyclopropane-1-carboxylate, and 4.6fold after methyl jasmonate treatment alone. CYP79B3 is induced 3.5fold by methyl jasmonate and up to 1.7fold by methyl jasmonate in combination with 1-aminocyclopropane-1-carboxylate, and the induction levels are lower than those observed for CYP79B2. After treatment with 0.0002 mM 2,4-dichloro-phenoxyacetic acid, expression of CYP79B2 and CYP79B3 is induced 1.6 and 1.3fold, respectively) [Mikkelsen 2003]; up-regulated (the transcript level of CYP79B2, but not CYP79B3, is increased 3fold upon induction of camalexin by silver nitrate) [Glawischnig 2004]; up-regulated (induction of the CYP79B2 mRNA levels is observed 12.5 h after infection by virulent strain Pseudomonas syringae pv. maculicola) [Hull 2000]
Source tissue in Arabidopsis thaliana: flower [Mikkelsen 2000]; leaf [Mikkelsen 2000, Mikkelsen 2003, Glawischnig 2004]; root (highest expression in roots) [Mikkelsen 2000]; stem [Mikkelsen 2000]
Molecular weight in Arabidopsis thaliana: 60000 Da (SDS-PAGE) [Mikkelsen 2000]; 61000 Da (estimated from amino acid sequence) [Mikkelsen 2000]
Cloning in Arabidopsis thaliana: expressed in Escherichia coli C43(DE3) cells [Mikkelsen 2000]; expressed in Escherichia coli [Hull 2000]
Names used in Arabidopsis thaliana: CYP79B2 [Glawischnig 2006, Zhao 2002, Mikkelsen 2000, Sanchez-Vallet 2010, Mikkelsen 2003, Glawischnig 2004, Hull 2000]; CYP79B3 [Glawischnig 2006, Zhao 2002, Sanchez-Vallet 2010, Mikkelsen 2003, Glawischnig 2004, Hull 2000]

Protein in Sinapis alba: studied in [Naur 2003]
Substrates and products in Sinapis alba: L-tryptophan + 2 [reduced NADPH-hemoprotein reductase] + 2 O2 -> (E)-indol-3-ylacetaldoxime + 2 [oxidized NADPH-hemoprotein reductase] + CO2 + 3 H2O [Naur 2003]; CYP79B1 is not able to metabolize L-phenylalanine or L-tyrosine [Naur 2003]
Cofactors in Sinapis alba: NADPH [Naur 2003]
KM in Sinapis alba: 0.029 mM for L-tryptophan (at pH 7.6 and 30°C) [Naur 2003]
pH optimum in Sinapis alba: 7.6 [Naur 2003]
Temperature optimum in Sinapis alba: 30 °C [Naur 2003]
Cloning in Sinapis alba: expressed in Escherichia coli C43(DE3) cells, reconstitution of CYP79B1 monooxygenase requires a NADPH:cytochrome P450 reductase [Naur 2003]
Names used in Sinapis alba: CYP79B1 [Naur 2003]; CYP79B1 monooxygenase [Naur 2003]

References:
[Naur 2003] Naur, P.; Hansen, C.; Bak, S.; Hansen, B.; Jensen, N.; Nielsen, H.; Halkier, B. CYP79B1 from Sinapis alba converts tryptophan to indole-3-acetaldoxime (2003), Arch. Biochem. Biophys., 409, 235-241.
[Glawischnig 2006] Glawischnig, E. The role of cytochrome P450 enzymes in the biosynthesis of camalexin (2006), Biochem. Soc. Trans., 34, 1206-1208.
[Zhao 2002] Zhao, Y.; Hull, A.; Gupta, N.; Goss, K.; Alonso, J.; Ecker, J.; Normanly, J.; Chory, J.; Celenza, J. Trp-dependent auxin biosynthesis in Arabidopsis: Involvement of cytochrome P450s CYP79B2 and CYP79B3 (2002), Genes Dev., 16, 3100-3112.
[Mikkelsen 2000] Mikkelsen, M.; Hansen, C.; Wittstock, U.; Halkier, B. Cytochrome P450 CYP79B2 from Arabidopsis catalyzes the conversion of tryptophan to indole-3-acetaldoxime, a precursor of indole glucosinolates and indole-3-acetic acid (2000), J. Biol. Chem., 275, 33712-33717.
[Sanchez-Vallet 2010] Sanchez-Vallet, A.; Ramos, B.; Bednarek, P.; Lopez, G.; Pislewska-Bednarek, M.; Schulze-Lefert, P.; Molina, A. Tryptophan-derived secondary metabolites in Arabidopsis thaliana confer non-host resistance to necrotrophic Plectosphaerella cucumerina fungi (2010), Plant J., 63, 115-127.
[Mikkelsen 2003] Mikkelsen, M.; Petersen, B.; Glawischnig, E.; Jensen, A.; Andreasson, E.; Halkier, B. Modulation of CYP79 genes and glucosinolate profiles in Arabidopsis by defense signaling pathways (2003), Plant Physiol., 131, 298-308.
[Glawischnig 2004] Glawischnig, E.; Hansen, B.; Olsen, C.; Halkier, B. Camalexin is synthesized from indole-3-acetaldoxime, a key branching point between primary and secondary metabolism in Arabidopsis (2004), Proc. Natl. Acad. Sci. USA, 101, 8245-8250.
[Hull 2000] Hull, A.; Vij, R.; Celenza, J. Arabidopsis cytochrome P450s that catalyze the first step of tryptophan-dependent indole-3-acetic acid biosynthesis (2000), Proc. Natl. Acad. Sci. USA, 97, 2379-2384.